superpathway of pyrimidine ribonucleosides degradation

Organisms with evidence: Bacillus subtilis subsp. subtilis str. 168, Homo sapiens, Saccharomyces cerevisiae, Escherichia coli str. K-12 substr. MG1655, Arabidopsis thaliana, Geobacillus stearothermophilus, Thermococcus kodakarensis, Rattus norvegicus, Brevibacillus agri
Source: MetaCyc

Identifier: PWY-7209
Pathway class: Pyrimidine Nucleobase Degradation; Pyrimidine Ribonucleoside Degradation
Sub-pathways: pyrimidine ribonucleosides degradation; uracil degradation I (reductive)
Expected taxonomic range: Metazoa; Bacteria; Archaea
Key reactions: uridine phosphorylase

Reactions in order:
1. H+ + H2O + cytidine => uridine + ammonium (EC 3.5.4.5; CYTIDEAM2-RXN)
   enzyme: cytidine deaminase [Bacillus subtilis], encoded by cdd (BSU25300); cofactors: Zn2+
   enzyme: cytidine deaminase [Homo sapiens], encoded by CDA (P32320)
   enzyme: cytidine deaminase [Saccharomyces cerevisiae], encoded by CDD1 (YLR245C); cofactors: Zn2+
   enzyme: cytidine deaminase [Escherichia coli], encoded by cdd (b2143); cofactors: Zn2+; inhibited by 5-fluoropyrimidin-2-one-ribonucleoside (competitive), pyrimidin-2-one-ribonucleoside (competitive); located in cytosol
   enzyme: cytidine deaminase [Arabidopsis thaliana], encoded by CDA1 (At2g19570); cofactors: Zn2+; inhibited by ammonium (competitive), uridine (competitive), o-phenanthroline
2. phosphate + uridine <=> α-D-ribose-1-phosphate + uracil (EC 2.4.2.2, 2.4.2.3; URPHOS-RXN)
   enzyme: uridine phosphorylase [Escherichia coli], encoded by udp (b3831); cofactors: K+; inhibited by phosphate, an acyclonucleoside analogue (competitive), ATP, α-D-ribose-1-phosphate (competitive), phosphate (competitive), uracil (competitive), a benzylacyclouridine (competitive); located in cytosol
   enzyme: uridine phosphorylase [Escherichia coli], encoded by ppnP (b0391); located in cytosol
   enzyme: uridine phosphorylase [Homo sapiens], encoded by UPP1 (Q16831)
   enzyme: uridine phosphorylase [Geobacillus stearothermophilus], encoded by pdp (P77836)
   enzyme: uridine phosphorylase [Thermococcus kodakarensis], encoded by TK1479
3. uracil + NADPH + H+ <=> 5,6-dihydrouracil + NADP+ (EC 1.3.1.2; 1.3.1.2-RXN)
   enzyme: dihydrouracil dehydrogenase [Rattus norvegicus], encoded by Dpyd (O89000); cofactors: a [4Fe-4S] iron-sulfur cluster, FAD
   enzyme: dihydrouracil dehydrogenase [Brevibacillus agri], encoded by pydA (Q846U6)
   enzyme: dihydropyrimidine dehydrogenase [Homo sapiens], encoded by DPYD (Q12882); located in cytoplasm
   enzyme: dihydropyrimidine dehydrogenase (NADP+) [Arabidopsis thaliana], encoded by PYD1A (At3g17810); located in plastid
4. H2O + 5,6-dihydrouracil <=> H+ + 3-ureidopropanoate (EC 3.5.2.2; DIHYDROPYRIMIDINASE-RXN)
   enzyme: dihydropyrimidinase [Homo sapiens], encoded by DPYS (Q14117)
   enzyme: dihydrouracil amidohydrolase [Rattus norvegicus], encoded by Dpys (Q63150); cofactors: Zn2+
   enzyme: 5,6-dihydrouracil dihydropyrimidinase [Arabidopsis thaliana], encoded by PYD2 (At5g12200)
   enzyme: dihydrouracil hydrolase [Brevibacillus agri], encoded by pydB (Q846U5); activated by 5,6-dihydrouracil
   enzyme: dihydropyrimidase, gene not recorded
5. 3-ureidopropanoate + H2O + 2 H+ => β-alanine + ammonium + CO2 (EC 3.5.1.6; BETA-UREIDOPROPIONASE-RXN)
   enzyme: β-ureidopropionase [Arabidopsis thaliana], encoded by PYD3 (At5g64370)
   enzyme: β-ureidopropionase [Homo sapiens], encoded by UPB1 (Q9UBR1)
   enzyme: β-alanine synthase [Brevibacillus agri], encoded by pydC (Q846U4)
   enzyme: β-ureidopropionase, gene not recorded; cofactors: Zn2+; inhibited by Cu2+, (2S)-2-phenylpropanoate, iodoacetamide, p-chloromercuriphenylsulfonate, coronatine, 3-phenylpropanoate, 3-(carbamoylamino)-2-methylpropanoate (competitive), 2-(2,6-dinitrophenoxy)-propanoate
   enzyme: β-alanine synthase [Rattus norvegicus], encoded by Upb1 (Q03248); cofactors: Zn2+

Genes (21): cdd, CDA, CDD1, CDA1, udp, ppnP, UPP1, pdp, TK1479, Dpyd, pydA, DPYD, PYD1A, DPYS, Dpys, PYD2, pydB, PYD3, UPB1, pydC, Upb1
